SA catabolic system in Pseudomonas sp
Catabolic System of Syringic Acid, a Key Intermediate
of Lignin-Derived Aromatic Compounds, via a Novel Linear Pathway in Pseudomonas sp. NGC7. Zen Ookawa, et al. J Agric Food Chem. 2025 Jul 16;73(30). PMC12314914, F8

SA catabolic system in Pseudomonas sp. NGC7. The SA catabolism pathways, along with the conversion of its byproducts HCHO and methanol, are shown. An overview of the transcriptional regulatory systems involving VanR2 and GalR is shown on the right. Enzymes and genes/operons regulated by VanR2 and GalR are colored red and purple, respectively. Abbreviations: SA, syringic acid; 3MGA, 3-O-methylgallic acid; CHMOD, 4-carboxy-2-hydroxy-6-methoxy-6-oxohexa-2,4-dienoic acid; CHMA, 4-carboxy-2-hydroxymuconic acid; OMA, 4-oxalomesaconic acid; KCH, 2-keto-4-carboxy-3-hexenedioic acid; CHA, 4-carboxy-4-hydroxy-2-oxoadipic acid; HCHO, formaldehyde; HCOOH; formic acid. Enzymes: VanA1 and VanB1, SA O-demethylase oxygenase and oxidoreductase subunit, respectively; MgaA and MgaB; putative 3MGA dioxygenase α and β subunit, respectively; MgaC; putative CHMOD hydrolase; MgaD, putative CHMA tautomerase; GalD, OMA tautomerase; GalB, KCH hydratase; GalC, CHA aldolase; AdhP, alcohol dehydrogenase zinc-containing; YiaY, alcohol dehydrogenase iron-containing. PedE, pyrroloquinoline quinone (PQQ)-dependent alcohol dehydrogenase; PedH, PQQ-dependent alcohol dehydrogenase; FrmA, S-(hydroxymethyl)­glutathione dehydrogenase; FrmC, S-(hydroxymethyl)­glutathione hydrolase; FdhA2, glutathione-independent HCHO dehydrogenase
